# References for The Human Papilloma Virus type 16 (HPV16) L2 Viroporin (L2 Viroporin) Family (TC 1.A.86)

Bronnimann, M.P., J.A. Chapman, C.K. Park, and S.K. Campos. (2013). A transmembrane domain and GxxxG motifs within L2 are essential for papillomavirus infection. J. Virol. 87: 464-473.
Campos, S.K. (2017). Subcellular Trafficking of the Papillomavirus Genome during Initial Infection: The Remarkable Abilities of Minor Capsid Protein L2. Viruses 9:.
Demaegd, D., F. Foulquier, A.S. Colinet, L. Gremillon, D. Legrand, P. Mariot, E. Peiter, E. Van Schaftingen, G. Matthijs, and P. Morsomme. (2013). Newly characterized Golgi-localized family of proteins is involved in calcium and pH homeostasis in yeast and human cells. Proc. Natl. Acad. Sci. USA 110: 6859-6864.
Xie, J., P. Zhang, M. Crite, C.V. Lindsay, and D. DiMaio. (2021). Retromer stabilizes transient membrane insertion of L2 capsid protein during retrograde entry of human papillomavirus. Sci Adv 7:.